MNXR137503: Elongation-3-for-keto-meroacid-1

Reaction: cis-19-cis-39-C58oyl-ACP + 8 CO2 + 8 NADP(+) + 8 ACP + 8 NAD(+) + 8 H2O = 8 NADH + 8 Malonyl-acyl-carrierprotein- + 8 NADPH + cis-19-cis-39-C42oyl-ACP
Not balanced or not checked.

The same reaction in each source database:
- ModelSEED rxn13460 (Elongation-3-for-keto-meroacid-1; EL3KMER1): 8 NADH + 8 NADPH + 16 H+ + 8 Malonyl-acyl-carrierprotein- + cis-19-cis-39-C42oyl-ACP = 8 H2O + 8 NAD + 8 NADP + 8 CO2 + 8 ACP + cis-19-cis-39-C58oyl-ACP
